# SLC1A5
Organism: Homo sapiens
Identifier: Q15758
Protein name: Neutral amino acid transporter B(0)

Regulation collected from pathway and interaction resources:
ERVW-1 (Syncytin-1) activates SLC1A5 [HINT, HPRD, Wang; PMID 38671230, 12050356, 16820059]
LGALS9 (Galectin-9) acts on SLC1A5 [CellTalkDB, SPIKE; PMID 32103204, 17353931]
MAP3K1 (Mitogen-activated protein kinase kinase kinase 1) acts on SLC1A5 [PhosphoPoint, SPIKE; PMID 14743216, 17145710]
Signalling regulators without a cited paper, each acts on SLC1A5: ERVH48-1 [CellPhoneDB]
Signalling regulators without a cited paper, each activates SLC1A5: MYB [Wang]
AR (Androgen receptor) regulates transcription of SLC1A5 [HTRIdb; PMID 20610535]
CTNNB1 (Catenin beta-1) induces transcription of SLC1A5 [TFactS; PMID 12782598]
E2F3 (Transcription factor E2F3) induces transcription of SLC1A5 [ExTRI, NTNU.Curated; PMID 23353822]
NR1H4 (Bile acid receptor) induces transcription of SLC1A5 [ExTRI, NTNU.Curated; PMID 16197915]
Transcription factors without a cited paper, each regulates transcription of SLC1A5: MYC [ARACNe-GTEx, ENCODE-proximal, KEGG, ReMap, DoRothEA confidence B]
hsa-miR-122* targets the mRNA of SLC1A5 [miRTarBase; PMID 32180557]
hsa-miR-634 targets the mRNA of SLC1A5 [miRTarBase; PMID 33294587]
Binding partners, no direction known: TBC1D17 [HPRD, SPIKE; PMID 16169070]

Intercellular roles and location: cell surface, extracellular, intracellular, peripheral, plasma membrane, transmembrane, transporter